Organism: Brucella canis (strain ATCC 23365 / NCTC 10854 / RM-666)

Sub-pathway: GMP from XMP (L-Gln route)
Step 1 of 1: GMP synthase [glutamine-hydrolyzing], gene guaA (BCAN_B0364), UniProt A9MEB0, EC 6.3.5.2
  XMP + L-glutamine + ATP + H2O = GMP + L-glutamate + AMP + diphosphate + 2 H(+) [RHEA:11680]
  Evidence for the pathway: by sequence model

Pathway: GMP biosynthesis (purine metabolism) in Brucella canis (strain ATCC 23365 / NCTC 10854 / RM-666).
